MNXR147478: long-chain-alcohol:NAD+ oxidoreductase

Reaction: 2 NADH + Long-chain carboxylate = Long-chain alcohol + 2 NAD(+) + H2O
Not balanced or not checked.
Compounds:
- NADH (MNXM10; chebi:57945), C21H27N7O14P2, charge -2, SMILES NC(=O)C1=CN([C@@H]2O[C@H](COP(=O)([O-])OP(=O)([O-])OC[C@H]3O[C@@H](N4C=NC5=C4N=CN=C5N)[C@H](O)[C@@H]3O)[C@@H](O)[C@H]2O)C=CC1
- Long-chain carboxylate (MNXM726857; keggC:C00347), C3H5O2*, charge 0, SMILES [*]CCC(=O)O
- Long-chain alcohol (MNXM731261; keggC:C00339), CH3O*, charge 0, SMILES [*]CO
- NAD(+) (MNXM8; chebi:57540), C21H26N7O14P2, charge -1, SMILES NC(=O)C1=CC=C[N+]([C@@H]2O[C@H](COP(=O)([O-])OP(=O)([O-])OC[C@H]3O[C@@H](N4C=NC5=C4N=CN=C5N)[C@H](O)[C@@H]3O)[C@@H](O)[C@H]2O)=C1
- H2O (WATER; mnx:WATER), H2O, charge 0, SMILES [H]O[H]
EC numbers: 1.1.1.192 (long-chain-alcohol dehydrogenase)

The same reaction in each source database:
- KEGG R01998 (long-chain-alcohol:NAD+ oxidoreductase): Long-chain alcohol + H2O + 2 NAD+ <=> Long-chain carboxylate + 2 NADH + 2 H+
